EC 1.6.5.2: NAD(P)H dehydrogenase (quinone) (BRENDA) (part 7 of 10)
Application in Rattus norvegicus: medicine (acute manganese intoxication, similarly to that of cadmium and other heavy metals, increases both the hepatic level of Nrf2 and its transfer from the cytoplasm to the nucleus where it actively regulates the induction of phase II enzymes, e.g. NQO1) [Casalino 2007]; medicine (neuroprotective role of DT-diaphorase against aminochrome neurotoxicity) [Fuentes 2007]; medicine (dependence of copper neurotoxicity on DT-diaphorase inhibition) [Diaz-Veliz 2008]; medicine (strain difference where Sprague Dawley rats possess a sex-dependent expression and activity of Nqo1 and August Copenhagen x Irish rats exhibit no sexual dimorphism may provide an important tool when using these rat models for oxidative stress and cancer studies) [Augustine 2008]; drug development (induction of phase 2 enzymes, e.g. NQO1 increases resistance to chemical carcinogenesis. Isothiocyanates can therefore be valuable chemopreventative agents, and the specificity of these substances toward the urinary bladder suggest that they may be particularly useful for protecting against bladder cancer) [Munday 2008]; drug development (cytoprotective effect of bromocriptine involving PI3K- and Nrf2-mediated upregulation of the antioxidant enzyme NQO1, which may be a therapeutic strategy to protect cells from oxidative damage in Parkinsons disease) [Lim 2008]; medicine (3-nitrobenzanthrone is capable to induce NQO1 and CYP1A1 in lungs and kidney of rats thereby enhancing its own genotoxic and carcinogenic potential) [Stiborova 2008]; medicine (main function of QR1 is probably the detoxification of dietary quinones but it may also contribute to the reduction of vitamin K for its involvement in blood coagluation) [Bianchet 2008]
Names used in Rattus norvegicus: DT-diaphorase [Anusevicius 2002, Fuentes 2007, Diaz-Veliz 2008, Colucci 2008, Bianchet 2008, Nivinskas 2007]; NAD(P)H:quinone oxidoreductase [Anusevicius 2002, Stiborova 2003, Stiborova 2008, Nivinskas 2007]; NQO1 [Anusevicius 2002, Nemeikaite-Ceniene 2003, Stiborova 2003, Gustafson 2003, Casalino 2007, Augustine 2008, Colucci 2008, Munday 2008, Lim 2008, Stiborova 2008, Bianchet 2008, Nivinskas 2007, Stiborova” 2013]; NADPH:quinone oxidoreductase [Nemeikaite-Ceniene 2003]; NAD(P)H:quinone oxidoreductase I [Gustafson 2003]; NAD(P)H:quinone reductase [Casalino 2007]; NADPH:quinone oxidoreductase 1 [Casalino 2007]; NAD(P)H:quinone oxidoreducatase 1 [Augustine 2008]; EC 1.6.99.2 (formerly) [Colucci 2008, Lim 2008, Bianchet 2008, Nivinskas 2007]; NAD(P)H: quinone oxidoreductase 1 [Colucci 2008]; QR1 [Colucci 2008, Bianchet 2008]; quinone reductase 1 [Colucci 2008]; NAD[P]H:quinone acceptor oxidoreductase 1 [Munday 2008]; NAD(P)H quinone oxidoreductase1 [Lim 2008]; NAD(P)H:quinone acceptor oxidoreductase [Bianchet 2008]; quinone reductase type 1 [Bianchet 2008]; Vitamin K reductase [Bianchet 2008]; azoreductase [Bafana 2008]; NAD(P)H:quinone oxidoreductase 1 [Stiborova” 2013]

Protein in Mus musculus: hydrophilic and hydrophobic isoform [Prochaska 1986]; studied in [Amzel 1986, Chen 1995a, Bauer 2003, Gustafson 2003, Korashy 2006, Moffit 2007, Ahn 2008, Korashy 2007, Zhang 2007, Chen 2008, Colucci 2008, Bianchet 2008, Anwar-Mohamed 2009, Zhang 2011, Maeda 2016]; 2 forms have the same primary sequence [Chen 1994]; Nqo1 (Q64669) [Faig 2000, Bafana 2008, Nam 2014, Shrestha 2017, Roubalova 2017, Atia 2016, Kummarapurugu 2013, Jackson 2016, Okubo 2016, Philbrook 2014]; isoform Nqo1 [Elbekai 2007]; recombinant and native enzyme [Tsvetkov 2005]; C3H mice [Song 2008]
Natural substrates and products in Mus musculus: lack of NQO1 in male mice increases benzene-induced hematotoxicity but not genotoxicity or the DNA damage response. NQO1 appears critical in female mice for detoxifying the metabolites of benzene responsible for genotoxicity, hematotoxicity, and induction of the DNA damage response [Bauer 2003]; V5+ down-regulates Nqo1 at the transcriptional level, possibly through inhibiting the ATP-dependent activation of Nrf2 [Anwar-Mohamed 2009]
Substrates and products in Mus musculus: 1,4-naphthoquinone + NAD(P)H -> 1,4-naphthohydroquinone + NAD(P)+ [Prochaska 1986]; 2-methyl-1,4-naphthoquinone + NAD(P)H -> 2-methyl-1,4-naphthoquinol + NAD(P)+ (artificial acceptor, trivial name menadione) [Prochaska 1986]; benzoquinone + 2 NAD(P)H + H+ -> benzohydroquinone + 2 NAD(P)+ [Prochaska 1986]; menadione + NADH + H+ <=> menadiol + NAD+ [Prochaska 1986, Chen 1994, Chen 1995a]; NAD(P)H + H+ + oxidized 2,6-dichlorophenolindophenol -> NAD(P)+ + reduced 2,6-dichlorophenolindophenol [Prochaska 1986, Korashy 2007]; 2-methyl-1,4-naphthoquinone + NAD(P)H -> 2-methyl-1,4-naphthoquinol + NAD(P)+ [Chen 1994, Chen 1995a]; 5-(1-aziridinyl)-3-(hydroxymethyl)-2-(3-hydroxy-1-propenyl)-1-methyl-1H-indole-4,7-dione + NAD(P)H -> 5-(1-aziridinyl)-3-(hydroxymethyl)-2-(3-hydroxy-1-propenyl)-1-methyl-1H-indole-4,7-diol + NAD(P)+ [Chen 1995a]; 5-(aziridin-1-yl)-2,4-dinitrobenzamide + NAD(P)H -> 5-(aziridin-1-yl)-4-hydroxylamino-2-nitrobenzamide + NAD(P)+ [Chen 1995a]; 5-(aziridin-1-yl)-2,4-dinitrobenzamide + reduced dihydronicotineamide riboside -> 5-(aziridin-1-yl)-4-hydroxylamino-2-nitrobenzamide + oxidized dihydronicotineamide riboside [Chen 1995a]; 3-(4,5-dimethylthiazol-2-yl)-2,5-diphenyltetrazolium bromide + NAD(P)H -> reduced 3-(4,5-dimethylthiazol-2-yl)-2,5-diphenyltetrazolium bromide + NAD(P)+ [Chen 2008]
Cofactors in Mus musculus: FAD (purified recombinant enzyme contains FAD whereas purified native enzyme does not contain FAD) [Chen 1994]; FAD [Bianchet 2008, Bafana 2008]; NADH [Bianchet 2008, Bafana 2008]; NADPH [Bianchet 2008, Bafana 2008]
Metals and ions in Mus musculus: As3+ (induction of enzyme together with heme oxygenase-1 and glutathione S-transferase Ya) [Elbekai 2007]; Cd2+ (induction of enzyme together with heme oxygenase-1 and glutathione S-transferase Ya) [Elbekai 2007]; Hg2+ (increase of enzyme mRNA expression, via a transcriptional mechanism) [Korashy 2006]; Pb2+ (increase of enzyme mRNA expression, via a transcriptional mechanism) [Korashy 2006]
Activators (+) in Mus musculus: ascorbic acid (superinduction of the enzyme induction by As3+) [Elbekai 2007]; Clofibrate (administration to animals for 5 to 10 days, increase in enzyme protein and activity) [Moffit 2007]; rutaecarpine (isolated from Evodia rutaecarpa, induces QR gene expression and activity through increase of activator protein-1, Evodia rutaecarpa is used in traditional Chinese medicine) [Ahn 2008]; rutaecarpine (induces enzyme activity and gene expression by transactivation of activator protein-1 in a dose-dependent manner) [Ahn 2008]; actinomycin D (treatment of the cells with actinomycin D alone for 6 h significantly inhibits the constitutive NQO1 mRNA level by approximately 80%. KTZ- and ITZ-mediated Nqo1 induction is completely inhibited) [Korashy 2007]; itraconazole (induces NQO1 mRNA and enzymatic activity levels in a concentration- and time-dependent manner in wild-type but not aryl hydrocarbon receptor-deficient Hepa-1c1c7 cells. Increases NQO1 de novo RNA synthesis without significantly affecting the levels of existing RNA. 50 micromol shows maximum NQO1 mRNA induction) [Korashy 2007]; ketoconazole (induces NQO1 mRNA and enzymatic activity levels in a concentration- and time-dependent manner in wild-type but not aryl hydrocarbon receptor-deficient Hepa-1c1c7 cells. Increases NQO1 de novo RNA synthesis without significantly affecting the levels of existing RNA. 25 micromol shows maximum NQO1 mRNA induction) [Korashy 2007]; fluconazole does not induce NQO1 [Korashy 2007]; sulforaphane (at a concentration of 5 micromol significantly induces NQO1 mRNA in both wild-type and C12 cells) [Korashy 2007]; 1,1'-(E)-ethene-1,2-diylbis(2-methoxybenzene) (at 12.5 micromol, induces quinone reductase to a greater extent than resveratrol) [Zhang 2007]; 1,3-dimethoxy-2-[(E)-2-(4-methoxyphenyl)ethenyl]benzene (at 12.5 micromol, induces quinone reductase to a greater extent than resveratrol) [Zhang 2007]; 1-methoxy-2-[(E)-2-(4-methoxyphenyl)ethenyl]benzene (at 6.3 micromol is 1.8 times more effective than resveratrol as a quinone reductase inducer) [Zhang 2007]; 1-methoxy-3-[(E)-2-(4-methoxyphenyl)ethenyl]benzene (at 12.5 micromol, induces quinone reductase to a greater extent than resveratrol) [Zhang 2007]; 2-methoxy-5-[(E)-2-(4-methoxyphenyl)ethenyl]phenol (at 12.5 micromol, induces quinone reductase to a greater extent than resveratrol) [Zhang 2007]; compared to resveratrol, analogues with ortho-methoxy substituents are more potent inducers of quinone reductase and exert their activity in a qualitatively different manner [Zhang 2007]
Activators (+) in Mus musculus: resveratrol (at 25 micromol increases quinone reductase activity by 1.5fold. Resveratrol induces quinone reductase activity of the wild type Hepa-1c1c7 cells to the same extent as the mutant c1 cells that lack a phase I enzyme) [Zhang 2007]; heating at 42°C for 1 h significantly increases the expression of NQO1 in cancer cells [Song 2008]; beta-naphthoflavone [Chen 2008]; isorhamnetin [Chen 2008]; almond skin polyphenol extracted with methanol increases quinone reductase activity. Combining almond skin polyphenol extracted with methanol plus vitamin C results in a synergistic interaction [Chen 2008]; vitamin C [Chen 2008]; is elevated in many tumors [Bianchet 2008]
Inhibitors (-) in Mus musculus: 3,3'-methylene-bis(4-hydroxycoumarin) [Prochaska 1986, Chen 1995a]; 3,3'-methylene-bis(4-hydroxycoumarin) (competitive vs. NADH) [Chen 1994]; 5,7-dihydroxyflavone (0.009 mM, approx. 20% inhibition) [Chen 1994]; 5,7-dihydroxyflavone [Chen 1995a]; 5-methoxy-1,2-dimethyl-[(4-nitrophenoxy)methyl]indole-4,7-dione [Gustafson 2003]; mitomycin C (mechanism-based inhibitor, in a pH-dependent manner) [Gustafson 2003]; Cr6+ (decrease of enzyme mRNA level together with heme oxygenase-1 and glutathione S-transferase Ya) [Elbekai 2007]; Cu2+ (decrease of enzyme mRNA expression, via a transcriptional mechanism) [Korashy 2006]; curcumin (inhibition of enzyme activity in vivo and in vitro. Inducues dissociation of complexes of enzyme with tumor suppressor protein p53 leading to degradation of p53, but not of p53 cancer hot-spot mutant R273H) [Tsvetkov 2005]; almond skin polyphenol extracted with agastrointestinal juice mimic decreases quinone reductase activity. Combining almond skin polyphenol extracted with agastrointestinal juice mimic plus vitamin C has an antagonistic effect [Chen 2008]; vitamin E [Chen 2008]; ES936 (pancreatic tumour xenografts in mice grow significantly slower following treatment with ES936) [Colucci 2008]; dicoumarol [Bianchet 2008]; 2,2'-dimethoxy-trans-stilbene [Zhang 2011]; 2,4'-dimethoxy-cis-stilbene [Zhang 2011]; 2,4'-dimethoxy-trans-stilbene [Zhang 2011]; 2,4,4'-trimethoxy-cis-stilbene [Zhang 2011]; 2,4,4'-trimethoxy-trans-stilbene [Zhang 2011]; 2,6,4'-trimethoxy-trans-stilbene [Zhang 2011]; 2-hydroxy-4'-methoxy-trans-stilbene [Zhang 2011]; 3,4'-dimethoxy-cis-stilbene [Zhang 2011]; 3,4'-dimethoxy-trans-stilbene [Zhang 2011]; 3,4,4'-trimethoxy-cis-stilbene [Zhang 2011]; 3,4,4'-trimethoxy-trans-stilbene [Zhang 2011]; 3,4,5,4'-tetramethoxy-cis-stilbene [Zhang 2011]; 3,4,5,4'-tetramethoxy-trans-stilbene [Zhang 2011]; 3,5,4'-trimethoxy-cis-stilbene [Zhang 2011]; 3,5,4'-trimethoxy-trans-stilbene [Zhang 2011]; 3,5-dihydroxy-4'-methoxy-cis-stilbene [Zhang 2011]; 3,5-dihydroxy-4'-methoxy-trans-stilbene [Zhang 2011]; 3-hydroxy-4'-methoxy-cis-stilbene [Zhang 2011]; 3-hydroxy-4'-methoxy-trans-stilbene [Zhang 2011]; 3-hydroxy-4,4'-dimethoxy-cis-stilbene [Zhang 2011]; 3-hydroxy-4,4'-dimethoxy-trans-stilbene [Zhang 2011]; 4,4'-dimethoxy-cis-stilbene [Zhang 2011]; 4,4'-dimethoxy-trans-stilbene [Zhang 2011]; enzyme induction effects of series of methoxystilbenes (E and Z isomers) related to resveratrol on murine hepatoma cells, overview [Zhang 2011]
Inhibitors (-) in Mus musculus: resveratrol [Zhang 2011]; ES936 [Okubo 2016]
Ki in Mus musculus: 0.000131 mM for dicoumarol (hydrophilic isoform) [Prochaska 1986]; 0.000288 mM for dicoumarol (hydrophobic isoform) [Prochaska 1986]; 0.68 mM for 5,7-dihydroxyflavone [Chen 1995a]; 0.0832 mM for mitomycin C [Gustafson 2003]
IC50 in Mus musculus: 0.000034 mM for 3,4,5,4'-tetramethoxy-cis-stilbene (pH not specified in the publication, 37°C) [Zhang 2011]; 0.00059 mM for 3,5,4'-trimethoxy-cis-stilbene (pH not specified in the publication, 37°C) [Zhang 2011]; 0.001 mM for 3,4,5,4'-tetramethoxy-trans-stilbene (pH not specified in the publication, 37°C) [Zhang 2011]; 0.0051 mM for 3,4,4'-trimethoxy-cis-stilbene (pH not specified in the publication, 37°C) [Zhang 2011]; 0.0052 mM for 3,5,4'-trimethoxy-trans-stilbene (pH not specified in the publication, 37°C) [Zhang 2011]; 0.0081 mM for 2,4,4'-trimethoxy-cis-stilbene (pH not specified in the publication, 37°C) [Zhang 2011]; 0.0097 mM for 3,4'-dimethoxy-cis-stilbene (pH not specified in the publication, 37°C) [Zhang 2011]; 0.0103 mM for 2,6,4'-trimethoxy-trans-stilbene (pH not specified in the publication, 37°C) [Zhang 2011]; 0.0115 mM for 2,4'-dimethoxy-cis-stilbene (pH not specified in the publication, 37°C) [Zhang 2011]; 0.025 mM for 3-hydroxy-4,4'-dimethoxy-cis-stilbene (above, pH not specified in the publication, 37°C) [Zhang 2011]; 0.025 mM for 2,4'-dimethoxy-trans-stilbene (above, pH not specified in the publication, 37°C) [Zhang 2011]; 0.025 mM for 4,4'-dimethoxy-trans-stilbene (above, pH not specified in the publication, 37°C) [Zhang 2011]; 0.025 mM for 4,4'-dimethoxy-cis-stilbene (above, pH not specified in the publication, 37°C) [Zhang 2011]; 0.025 mM for 2,4,4'-trimethoxy-trans-stilbene (above, pH not specified in the publication, 37°C) [Zhang 2011]; 0.025 mM for 3,4,4'-trimethoxy-trans-stilbene (above, pH not specified in the publication, 37°C) [Zhang 2011]; 0.025 mM for 2-hydroxy-4'-methoxy-trans-stilbene (above, pH not specified in the publication, 37°C) [Zhang 2011]; 0.025 mM for 3-hydroxy-4'-methoxy-trans-stilbene (above, pH not specified in the publication, 37°C) [Zhang 2011]; 0.025 mM for 3-hydroxy-4'-methoxy-cis-stilbene (above, pH not specified in the publication, 37°C) [Zhang 2011]; 0.025 mM for 3,5-dihydroxy-4'-methoxy-trans-stilbene (above, pH not specified in the publication, 37°C) [Zhang 2011]; 0.025 mM for 3,5-dihydroxy-4'-methoxy-cis-stilbene (above, pH not specified in the publication, 37°C) [Zhang 2011]; 0.025 mM for 3-hydroxy-4,4'-dimethoxy-trans-stilbene (above, pH not specified in the publication, 37°C) [Zhang 2011]; 0.025 mM for 2,2'-dimethoxy-trans-stilbene (above, pH not specified in the publication, 37°C) [Zhang 2011]; 0.025 mM for 3,4'-dimethoxy-trans-stilbene (above, pH not specified in the publication, 37°C) [Zhang 2011]
KM in Mus musculus: 0.0000017 mM for FAD (hydrophobic isoform) [Prochaska 1986]; 0.0000027 mM for FAD (hydrophilic isoform) [Prochaska 1986]; 0.00196 mM for menadione (hydrophilic isoform) [Prochaska 1986]; 0.00247 mM for menadione (hydrophobic isoform) [Prochaska 1986]; 0.0581 mM for NADPH (hydrophobic isoform) [Prochaska 1986]; 0.0643 mM for NADH (hydrophilic isoform) [Prochaska 1986]; 0.066 mM for NADPH (hydrophilic isoform) [Prochaska 1986]; 0.0881 mM for NADH (hydrophobic isoform) [Prochaska 1986]; 0.0041 mM for menadione [Chen 1994]; 0.17 mM for NADPH [Chen 1994]; 0.32 mM for NADH [Chen 1994]; 0.04 mM for 5-(1-aziridinyl)-3-(hydroxymethyl)-2-(3-hydroxy-1-propenyl)-1-methyl-1H-indole-4,7-dione [Chen 1995a]; 0.12 mM for NADH [Chen 1995a]; 1.28 mM for 5-(aziridin-1-yl)-4-hydroxylamino-2-benzamide [Chen 1995a]
Specific activity in Mus musculus: 1720 µmol/min/mg (hydrophilic isoform) [Prochaska 1986]; 1770 µmol/min/mg (hydrophobic isoform) [Prochaska 1986]
Function in Mus musculus: physiological function (isoform NQO1-KO mice exhibit a marked increase of permeability and spontaneous inflammation in the gut. In the dextran sulfate sodium salt-induced colitis model, NQO1-KO mice show more severe inflammatory responses than NQO1-wild-type mice. The transcript levels of claudin and occludin, the major tight junction molecules of gut epithelial cells, are significantly decreased in NQO1-KO mice. The colons of NQO1-KO mice also show high levels of reactive oxygen species and histone deacetylase activity) [Nam 2014]; metabolism (NAD(P)H quinone oxidoreductase 1-mediated targeting of homocysteine-induced endoplasmic reticulum protein Herp to the proteasome is involved in Herp degradation. NQO1 is a target of nuclear factor E2-related factor Nrf2, which regulates cellular reactive oxygen speciesNrf2) [Maeda 2016]; physiological function (NQO1-null mice have greater lung tissue levels of D2- and E2-isoprostanes, the precursors of J2- and A2-isoprostanes, both at base line and following ozone exposure. A2-isoprostane inhibits ozone-induced NF-kappaB activation and IL-8 regulation) [Kummarapurugu 2013]; physiological function (treatment of the mouse melanoma cell line B16-BL6 with carnosic acid, a transcriptional inducer of the NQO1 gene, notably suppresses the cell killing effect of tyrosinase inhibitor rhododendrol. The effect is mostly abolished by NQO1 inhibitor ES936) [Okubo 2016]
Expression in Mus musculus: up-regulated (leflunomide elicits significant induction of pulmonary CYP1A1 and NQO1 expression in neonatal mice. The dose at which leflunomide increases NQO1 is significantly higher than that required to induce CYP1A1 enzyme. Leflunomide also enhances hepatic CYP1A1, 1A2 and NQO1 expression in wild-type mice and fails to induce these enzymes in aryl hydrocarbon receptor-null mice) [Shrestha 2017]; up-regulated (after 48 h of exposure, 2,3-dehydrosilydianin at concentrations of 25 microM and higher significantly elevates the activity of NQO1 in murine hepatoma Hepa1c1c7 cells. 2,3-dehydrosilydianin causes the accumulation of Nrf2 and significantly induces the expression of the Nqo1 gene at both the mRNA and protein levels) [Roubalova 2017]; up-regulated (palm oil tocotrienol treatment increases NQO1 gene and protein expression in mice liver dose-dependently, with the highest expression seen in mice treated with 1000 mg/kg palm tocotrienol) [Atia 2016]; up-regulated (sulforaphane or curcumin significantly increase NQO1 protein expression and activity without triggering G2/M cell cycle arrest or mitotic catastrophe. Sulforaphane and curcumin each increase the NQO1 activity within 24 h, at concentrations as low as 0.1 microM. The minimal quercetin concentration inducing NQO1, is 100fold higher than that which disrupts mitosis. Resveratrol modestly stimulates NQO1, but the minimally effective resveratrol concentration concomitantly induces evidence of cellular apoptosis) [Jackson 2016]; upon acute treatment with sulforaphane, increased GSTM1, NQO1, HO-1, and Gclc mRNA transcript levels are observed in adult liver, but no change in NQO1 activity [Philbrook 2014]; up-regulated (in sub-chronic studies upon oral exposure to sulphoraphane for 30 days a 2- to 3fold increase in GSTM1, Gclc and NQO1 transcript levels, and a 2fold increase in NQO1 activity in adult livers is observed) [Philbrook 2014]
Localisation in Mus musculus: cytosol [Prochaska 1986, Bianchet 2008]
Source tissue in Mus musculus: liver [Prochaska 1986, Atia 2016]; Hepa-1c1c7 cell (hepatoma cell line) [Elbekai 2007, Korashy 2006]; Hepa-1c1c7 cell [Ahn 2008, Korashy 2007, Zhang 2007, Chen 2008, Anwar-Mohamed 2009, Zhang 2011, Roubalova 2017, Jackson 2016]; fibrosarcoma cell [Song 2008]; pancreas [Colucci 2008]; colon [Nam 2014]; intestine [Nam 2014]; lung (leflunomide elicites significant induction of pulmonary CYP1A1 and NQO1 expression in neonatal mice) [Shrestha 2017]; B16-BL6 cell [Okubo 2016]
Post-translational modification in Mus musculus: no glycoprotein (very unstable posttranslational modification is suggested that is not detectable by mass spectrometry) [Chen 1994]
Subunits in Mus musculus: dimer (2 * 30000, hydrophilic and hydrophobic isoform, SDS-PAGE) [Prochaska 1986]; dimer (2 * 30835, electrospray mass spectrometry) [Chen 1994]; dimer [Bianchet 2008]
Molecular weight in Mus musculus: 30000 Da (2 * 30000, hydrophilic and hydrophobic isoform, SDS-PAGE) [Prochaska 1986]; 52000 Da (hydrophilic and hydrophobic isoforms, gel filtration) [Prochaska 1986]; 30835 Da (2 * 30835, electrospray mass spectrometry) [Chen 1994]
Crystal structure in Mus musculus: hydrophilic isoform in the presence of FAD, hanging drop diffusion, 10 mg/ml enzyme, in 200 mM potassium phosphate, 0.5 mM EDTA, 0.5 mM, FAD, pH 8.0, 45-50% saturation of ammonium sulfate [Prochaska 1986]; hanging drop vapor diffusion from a solution containing 10-15 mg/ml enzyme in 25 mM Tris-HCl, pH 8.0, 0.005 mM FAD, mixed with equal volumes of reservoir solution consisting of 30% polyethylene glycol 3350, 200 mM sodium acetate and 100 mM sodium tricine, pH 8.5, X-ray structure, 2.8 A resolution [Faig 2000]
Cloning in Mus musculus: expression in Escherichia coli [Chen 1994]
Purification in Mus musculus: affinity chromatography on Cibacron blue-Agarose [Prochaska 1986]; recombinant enzyme [Chen 1994, Chen 1995a]
Application in Mus musculus: medicine (activation of antitumor prodrugs) [Chen 1995a]; medicine (ascorbic acid may potentiate the therapeutic efficacy of As3+ in treatment of acute promyelotic leukemia by enhancing the expression of enzyme together with heme oxygenase-1 and glutathione S-transferase Ya) [Elbekai 2007]; medicine (clofibrate-mediated hepatoprotection against acetaminophen does not appear to be dependent upon enhanced expression of enzyme. Conditions of 94% inhobition of enzyme do not increase the susceptibility of hepatocytes from clofibrate treated mice to acetaminophen) [Moffit 2007]; drug development (ability of ketoconazole and itraconazole to induce NQO1 gene expression at the transcriptional level through an aryl hydrocarbon receptor-dependent mechanism) [Korashy 2007]; drug development (greater induction activities of the phase II enzyme quinone reductase associated with stilbenoids serve as a useful starting point for the design of improved chemopreventive agents) [Zhang 2007]; drug development (mild temperature heat shock elevates the NQO1 expression in cancer cells, which in turn markedly increases the sensitivity of the cells to the bioreductive drug beta-lapachone in vitro and in vivo) [Song 2008]; drug development (in vitro, almond skin polyphenols act as antioxidants and induce quinone reductase activity, but these actions are dependent upon their dose, method of extraction, and interaction with antioxidant vitamins) [Chen 2008]; medicine (main function of QR1 is probably the detoxification of dietary quinones but it may also contribute to the reduction of vitamin K for its involvement in blood coagluation) [Bianchet 2008]; medicine (isoform NQO1-KO mice exhibit a marked increase of permeability and spontaneous inflammation in the gut. In the dextran sulfate sodium salt-induced colitis model, NQO1-KO mice show more severe inflammatory responses than NQO1-wild-type mice. The transcript levels of claudin and occludin, the major tight junction molecules of gut epithelial cells, are significantly decreased in NQO1-KO mice. The colons of NQO1-KO mice also show high levels of reactive oxygen species and histone deacetylase activity) [Nam 2014]; medicine (in sub-chronic studies upon oral exposure to sulphoraphane for 30 days a 2- to 3fold increase in GSTM1, Gclc and NQO1 transcript levels, and a 2fold increase in NQO1 activity in adult livers is observed) [Philbrook 2014]
Names used in Mus musculus: NADPH: quinone oxidoreductase-1 [Bauer 2003]; NQO1 [Bauer 2003, Gustafson 2003, Korashy 2007, Song 2008, Colucci 2008, Bianchet 2008, Zhang 2011, Nam 2014, Shrestha 2017]; NAD(P)H:quinone oxidoreductase I [Gustafson 2003]; NAD(P)H: quinone reductase [Ahn 2008]; NADPH:quinone oxidoreductase 1 (QR) [Ahn 2008]; DT-diaphorase [Korashy 2007, Colucci 2008, Bianchet 2008]; NAD(P)H:quinone oxidoreductase 1 [Korashy 2007, Anwar-Mohamed 2009]; NAD(P)H:quinone reductase [Zhang 2007]; Quinone reductase [Zhang 2007, Chen 2008]; NAD(P)H: Quinone oxidoreductase [Song 2008]; EC 1.6.99.2 (formerly) [Colucci 2008, Bianchet 2008]; NAD(P)H: quinone oxidoreductase 1 [Colucci 2008]; QR1 [Colucci 2008, Bianchet 2008]; quinone reductase 1 [Colucci 2008]; NAD(P)H:quinone acceptor oxidoreductase [Bianchet 2008]; quinone reductase type 1 [Bianchet 2008]; Vitamin K reductase [Bianchet 2008]; azoreductase [Bafana 2008]; NAD(P)H quinone-oxidoreductase 1 [Zhang 2011]; NADH:quinone oxidoreductase 1 [Nam 2014]

References:
[Prochaska 1986] Prochaska, H.J.; Talalay, P. Purification and characterization of two isofunctional forms of NAD(P)H: quinone reductase from mouse liver (1986), J. Biol. Chem., 261, 1372-1378.
[Amzel 1986] Amzel, L.M.; Bryant, S.H.; Prochaska, H.J.; Talalay, P. Preliminary crystallographic X-ray data for an NAD(P)H:quinone reductase from mouse liver (1986), J. Biol. Chem., 261, 1379.
[Chen 1994] Chen, S.; Clarke, P.E.; Martino, P.A.; Deng, P.S.K.; Yeh, C.H.; Lee, T.D.; Prochaska, H.J.; Talalay, P. Mouse liver NAD(P)H:quinone acceptor oxidoreductase: protein sequence analysis by tandem mass spectrometry, cDNA cloning, expression in Escherichia coli, and enzyme activity analysis (1994), Protein Sci., 3, 1296-1304.
[Chen 1995a] Chen, S.; Knox, R.; Lewis, A.D.; Friedlos, F.; Workman, P.; Deng, P.S.K.; Fung, M.; Ebenstein, D.; Wu, K.; Tsai, T.M. Catalytic properties of NAD(P)H:quinone acceptor oxidoreductase: study involving mouse, rat, human, and mouse-rat chimeric enzymes (1995), Mol. Pharmacol., 47, 934-939.
[Faig 2000] Faig, M.; Bianchet, M.A.; Talalay, P.; Chen, S.; Winski, S.; Ross, D.; Amzel, L.M. Structures of recombinant human and mouse NAD(P)H:quinone oxidoreductases: species comparison and structural changes with substrate binding and release (2000), Proc. Natl. Acad. Sci. USA, 97, 3177-3182.
[Bauer 2003] Bauer, A.K.; Faiola, B.; Abernethy, D.J.; Marchan, R.; Pluta, L.J.; Wong, V.A.; Roberts, K.; Jaiswal, A.K.; Gonzalez, F.J.; Butterworth, B.E.; Borghoff, S.; Parkinson, H.; Everitt, J.; Recio, L. Genetic susceptibility to benzene-induced toxicity: role of NADPH:quinone oxidoreductase-1 (2003), Cancer Res., 63, 929-935.
[Anusevicius 2002] Anusevicius, Z.; Sarlauskas, J.; Cenas, N. Two-electron reduction of quinones by rat liver NAD(P)H:quinone oxidoreductase: quantitative structure-activity relationships (2002), Arch. Biochem. Biophys., 404, 254-262.
[Nemeikaite-Ceniene 2003] Nemeikaite-Ceniene, A.; Sarlauskas, J.; Anusevicius, Z.; Nivinskas, H.; Cenas, N. Cytotoxicity of RH1 and related aziridinylbenzoquinones: involvement of activation by NAD(P)H:quinone oxidoreductase (NQO1) and oxidative stress (2003), Arch. Biochem. Biophys., 416, 110-118.
[Stiborova 2003] Stiborova, M.; Frei, E.; Sopko, B.; Sopkova, K.; Markova, V.; Lankova, M.; Kumstyrova, T.; Wiessler, M.; Schmeiser, H.H. Human cytosolic enzymes involved in the metabolic activation of carcinogenic aristolochic acid: evidence for reductive activation by human NAD(P)H:quinone oxidoreductase (2003), Carcinogenesis, 24, 1695-1703.
[Gustafson 2003] Gustafson, D.L.; Siegel, D.; Rastatter, J.C.; Merz, A.L.; Parpal, J.C.; Kepa, J.K.; Ross, D.; Long, M.E. Kinetics of NAD(P)H:quinone oxidoreductase I (NQO1) inhibition by mitomycin C in vitro and in vivo (2003), J. Pharmacol. Exp. Ther., 305, 1079-1086.
[Elbekai 2007] Elbekai, R.H.; Duke, J.; El-Kadi, A.O. Ascorbic acid differentially modulates the induction of heme oxygenase-1, NAD(P)H:quinone oxidoreductase 1 and glutathione S-transferase Ya by As(3+), Cd(2+) and Cr(6+) (2007), Cancer Lett., 246, 54-62.
[Korashy 2006] Korashy, H.M.; El-Kadi, A.O. Transcriptional regulation of the NAD(P)H:quinone oxidoreductase 1 and glutathione S-transferase ya genes by mercury, lead, and copper (2006), Drug Metab. Dispos., 34, 152-165.
[Tsvetkov 2005] Tsvetkov, P.; Asher, G.; Reiss, V.; Shaul, Y.; Sachs, L.; Lotem, J. Inhibition of NAD(P)H:quinone oxidoreductase 1 activity and induction of p53 degradation by the natural phenolic compound curcumin (2005), Proc. Natl. Acad. Sci. USA, 102, 5535-5540.
[Moffit 2007] Moffit, J.S.; Aleksunes, L.M.; Kardas, M.J.; Slitt, A.L.; Klaassen, C.D.; Manautou, J.E. Role of NAD(P)H:quinone oxidoreductase 1 in clofibrate-mediated hepatoprotection from acetaminophen (2007), Toxicology, 230, 197-206.
[Ahn 2008] Ahn, H.; Nam, J.W.; Seo, E.K.; Mar, W. Induction of NAD(P)H:Quinone Reductase by Rutaecarpine Isolated from the Fruits of Evodia rutaecarpa in the Murine Hepatic Hepa-1c1c7 Cell Line (2008), Planta Med., 74, 1387-1390.
[Casalino 2007] Casalino, E.; Calzaretti, G.; Landriscina, M.; Sblano, C.; Fabiano, A.; Landriscina, C. The Nrf2 transcription factor contributes to the induction of alpha-class GST isoenzymes in liver of acute cadmium or manganese intoxicated rats: comparison with the toxic effect on NAD(P)H:quinone reductase (2007), Toxicology, 237, 24-34.
[Korashy 2007] Korashy, H.M.; Brocks, D.R.; El-Kadi, A.O. Induction of the NAD(P)H:quinone oxidoreductase 1 by ketoconazole and itraconazole: a mechanism of cancer chemoprotection (2007), Cancer Lett., 258, 135-143.
[Fuentes 2007] Fuentes, P.; Paris, I.; Nassif, M.; Caviedes, P.; Segura-Aguilar, J. Inhibition of VMAT-2 and DT-diaphorase induce cell death in a substantia nigra-derived cell line--an experimental cell model for dopamine toxicity studies (2007), Chem. Res. Toxicol., 20, 776-783.
[Diaz-Veliz 2008] Diaz-Veliz, G.; Paris, I.; Mora, S.; Raisman-Vozari, R.; Segura-Aguilar, J. Copper neurotoxicity in rat substantia nigra and striatum is dependent on DT-diaphorase inhibition (2008), Chem. Res. Toxicol., 21, 1180-1185.
[Zhang 2007] Zhang, W.; Go, M.L. Quinone reductase induction activity of methoxylated analogues of resveratrol (2007), Eur. J. Med. Chem., 42, 841-850.
[Song 2008] Song, C.W.; Chae, J.J.; Choi, E.K.; Hwang, T.S.; Kim, C.; Lim, B.U.; Park, H.J. Anti-cancer effect of bio-reductive drug beta-lapachon is enhanced by activating NQO1 with heat shock (2008), Int. J. Hyperthermia, 24, 161-169.
[Chen 2008] Chen, C.Y.; Blumberg, J.B. In vitro activity of almond skin polyphenols for scavenging free radicals and inducing quinone reductase (2008), J. Agric. Food Chem., 56, 4427-4434.
[Augustine 2008] Augustine, L.M.; Fisher, C.D.; Lickteig, A.J.; Aleksunes, L.M.; Slitt, A.L.; Cherrington, N.J. Gender divergent expression of Nqo1 in Sprague Dawley and August Copenhagen x Irish rats (2008), J. Biochem. Mol. Toxicol., 22, 93-100.
[Colucci 2008] Colucci, M.A.; Moody, C.J.; Couch, G.D. Natural and synthetic quinones and their reduction by the quinone reductase enzyme NQO1: from synthetic organic chemistry to compounds with anticancer potential (2008), Org. Biomol. Chem., 6, 637-656.
[Munday 2008] Munday, R.; Zhang, Y.; Munday, C.M.; Bapardekar, M.V.; Paonessa, J.D. Structure-activity relationships and organ specificity in the induction of GST and NQO1 by alkyl-aryl isothiocyanates (2008), Pharm. Res., 25, 2164-2170.
[Lim 2008] Lim, J.H.; Kim, K.M.; Kim, S.W.; Hwang, O.; Choi, H.J. Bromocriptine activates NQO1 via Nrf2-PI3K/Akt signaling: novel cytoprotective mechanism against oxidative damage (2008), Pharmacol. Res., 57, 325-331.
[Stiborova 2008] Stiborova, M.; Dracinska, H.; Mizerovska, J.; Frei, E.; Schmeiser, H.H.; Hudecek, J.; Hodek, P.; Phillips, D.H.; Arlt, V.M. The environmental pollutant and carcinogen 3-nitrobenzanthrone induces cytochrome P450 1A1 and NAD(P)H:quinone oxidoreductase in rat lung and kidney, thereby enhancing its own genotoxicity (2008), Toxicology, 247, 11-22.
[Bianchet 2008] Bianchet, M.A.; Erdemli, S.B.; Amzel, L.M. Structure, function, and mechanism of cytosolic quinone reductases (2008), Vitam. Horm., 78, 63-84.
[Nivinskas 2007] Nivinskas, H.; Nemeikaite-Ceniene, A.; Maroziene, A.; Normantiene, T.; Cenas, N. Prooxidant cytotoxicity of chromate in mammalian cells: the opposite roles of DT-diaphorase and glutathione reductase (2007), Z. Naturforsch. C, 61, 889-895.
[Bafana 2008] Bafana, A.; Chakrabarti, T. Lateral gene transfer in phylogeny of azoreductase enzyme (2008), Comput. Biol. Chem., 32, 191-197.
[Anwar-Mohamed 2009] Anwar-Mohamed, A.; El-Kadi, A.O. Down-regulation of the detoxifying enzyme NAD(P)H:quinone oxidoreductase 1 by vanadium in Hepa 1c1c7 cells (2009), Toxicol. Appl. Pharmacol., 236, 261-269.
[Zhang 2011] Zhang, W.; Go, M.L. Methoxylation of resveratrol: effects on induction of NAD(P)H quinone-oxidoreductase 1 (NQO1) activity and growth inhibitory properties (2011), Bioorg. Med. Chem. Lett., 21, 1032-1035.
[Stiborova” 2013] Stiborova”, M.; Dracinska”, H.; Marti­nek, V.; Svaskova”, D.; Hodek, P.; Milichovsky, J.; Hejdukova”, Z.; Brotanek, J.; Schmeiser, H.; Frei, E. Induced expression of cytochrome P450 1A and NAD(P)H:quinone oxidoreductase determined at mRNA, protein, and enzyme activity levels in rats exposed to the carcinogenic azo dye 1-phenylazo-2-naphthol (Sudan I) (2013), Chem. Res. Toxicol., 26, 290-299.
[Nam 2014] Nam, S.T.; Hwang, J.H.; Kim, D.H.; Park, M.J.; Lee, I.H.; Nam, H.J.; Kang, J.K.; Kim, S.K.; Hwang, J.S.; Chung, H.K.; Shong, M.; Lee, C.H.; Kim, H. Role of NADH: quinone oxidoreductase-1 in the tight junctions of colonic epithelial cells (2014), BMB Rep., 47, 494-499.
[Maeda 2016] Maeda, T.; Tanabe-Fujimura, C.; Fujita, Y.; Abe, C.; Nanakida, Y.; Zou, K.; Liu, J.; Liu, S.; Nakajima, T.; Komano, H. NAD(P)H quinone oxidoreductase 1 inhibits the proteasomal degradation of homocysteine-induced endoplasmic reticulum protein (2016), Biochem. Biophys. Res. Commun., 473, 1276-1280 .
[Shrestha 2017] Shrestha, A.K.; Patel, A.; Menon, R.T.; Jiang, W.; Wang, L.; Moorthy, B.; Shivanna, B. Leflunomide induces NAD(P)H quinone dehydrogenase 1 enzyme via the aryl hydrocarbon receptor in neonatal mice (2017), Biochem. Biophys. Res. Commun., 485, 195-200 .
[Roubalova 2017] Roubalova, L.; Dinkova-Kostova, A.T.; Biedermann, D.; K?en, V.; Ulrichova, J.; Vrba, J. Flavonolignan 2,3-dehydrosilydianin activates Nrf2 and upregulates NAD(P)H quinone oxidoreductase 1 in Hepa1c1c7 cells (2017), Fitoterapia, 119, 115-120 .
[Atia 2016] Atia, A.; Alrawaiq, N.; Abdullah, A. Tocotrienol-rich palm oil extract induces NAD(P)H quinone oxidoreductase 1 (NQO1) expression in mice liver (2016), J. Appl. Pharm. Sci., 6, 127-134 .
[Kummarapurugu 2013] Kummarapurugu, A.B.; Fischer, B.M.; Zheng, S.; Milne, G.L.; Ghio, A.J.; Potts-Kant, E.N.; Foster, W.M.; Soderblom, E.J.; Dubois, L.G.; Moseley, M.A.; Thompson, J.W.; Voynow, J.A. NADPH quinone oxidoreductase 1 regulates host susceptibility to ozone via isoprostane generation (2013), J. Biol. Chem., 288, 4681-4691 .
[Jackson 2016] Jackson, S.J.; Singletary, K.W.; Murphy, L.L.; Venema, R.C.; Young, A.J. Phytonutrients differentially stimulate NAD(P)H quinone oxidoreductase, inhibit proliferation, and trigger mitotic catastrophe in Hepa1c1c7 cells (2016), J. Med. Food, 19, 47-53 .
[Okubo 2016] Okubo, A.; Yasuhira, S.; Shibazaki, M.; Takahashi, K.; Akasaka, T.; Masuda, T.; Maesawa, C. NAD(P)H dehydrogenase, quinone 1 (NQO1), protects melanin-producing cells from cytotoxicity of rhododendrol (2016), Pigment cell Melanoma Res., 29, 309-316 .
[Philbrook 2014] Philbrook, N.A.; Winn, L.M. Sub-chronic sulforaphane exposure in CD-1 pregnant mice enhances maternal NADPH quinone oxidoreductase 1 (NQO1) activity and mRNA expression of NQO1, glutathione S-transferase, and glutamate-cysteine ligase potential implications for fetal protection aga (2014), Reprod. Toxicol., 43, 30-37 .